Malathion
Sus scrofa, Comparative Toxicogenomics Database, MeSH D008294

Malathion results in increased expression of mRNA:
- AKT2, BAX, GPX4, GPX6, SLC34A2, SOD2, SORD, TP53 (PMID 31535366)

Malathion results in decreased expression of mRNA:
- BCL2, CAT, CYP1A1, CYP1B1, DUOX2, GSTA1, PLIN2, PPARG (PMID 31535366)

Malathion affects the expression of mRNA:
- COX1, COX3 (PMID 17454254)

Malathion results in decreased expression of protein:
- PLIN2, PPARG (PMID 31535366)

Interactions in context:
- Melatonin inhibits the reaction [Malathion results in decreased expression of BCL2 mRNA] (PMID 31535366)
- Melatonin inhibits the reaction [Malathion results in decreased expression of CAT mRNA] (PMID 31535366)
- Melatonin inhibits the reaction [Malathion results in decreased expression of PLIN2 mRNA] (PMID 31535366)
- Melatonin inhibits the reaction [Malathion results in decreased expression of PLIN2 protein] (PMID 31535366)
- Melatonin inhibits the reaction [Malathion results in decreased expression of PPARG mRNA] (PMID 31535366)
- Melatonin inhibits the reaction [Malathion results in decreased expression of PPARG protein] (PMID 31535366)
- Melatonin inhibits the reaction [Malathion results in increased expression of TP53 mRNA] (PMID 31535366)

Effects on cell and tissue processes:
- Malathion results in decreased blastocyst formation, in Blastocyst (PMID 31535366)
- Melatonin inhibits the reaction [Malathion results in decreased blastocyst formation], in Blastocyst (PMID 31535366)
- Malathion results in decreased blastocyst growth, in Blastocyst (PMID 31535366)
- Malathion results in decreased establishment of organelle localization, in Oocytes, Cytoplasmic Granules (PMID 31535366)
- Melatonin inhibits the reaction [Malathion results in decreased establishment of organelle localization], in Oocytes, Cytoplasmic Granules (PMID 31535366)
- Malathion results in increased lipid droplet formation, in Oocytes (PMID 31535366)
- Melatonin inhibits the reaction [Malathion results in increased lipid droplet formation], in Oocytes (PMID 31535366)
- Malathion results in increased lipid oxidation, in Oocytes (PMID 31535366)
- [Malathion results in increased lipid oxidation] which results in increased abundance of Malondialdehyde, in Oocytes (PMID 31535366)
- Melatonin inhibits the reaction [Malathion results in increased lipid oxidation], in Oocytes (PMID 31535366)
- Melatonin inhibits the reaction [[Malathion results in increased lipid oxidation] which results in increased abundance of Malondialdehyde], in Oocytes (PMID 31535366)
- Malathion results in decreased meiotic metaphase plate congression, in Oocytes (PMID 31535366)
- Melatonin inhibits the reaction [Malathion results in decreased meiotic metaphase plate congression], in Oocytes (PMID 31535366)
- Malathion results in decreased meiotic spindle organization, in Oocytes (PMID 31535366)
- Melatonin inhibits the reaction [Malathion results in decreased meiotic spindle organization], in Oocytes (PMID 31535366)
- Malathion results in decreased oocyte maturation, in Oocytes (PMID 31535366)
- Melatonin inhibits the reaction [Malathion results in decreased oocyte maturation], in Oocytes (PMID 31535366)
- Malathion results in decreased polar body extrusion after meiotic divisions, in Oocytes (PMID 31535366)
- Malathion results in increased positive regulation of reactive oxygen species biosynthetic process, in Oocytes (PMID 31535366)
- Melatonin inhibits the reaction [Malathion results in increased positive regulation of reactive oxygen species biosynthetic process], in Oocytes (PMID 31535366)
- Malathion results in decreased protein localization to lipid droplet, in Oocytes (PMID 31535366)
- [Malathion results in decreased protein localization to lipid droplet] which affects the localization of PLIN2 protein, in Oocytes (PMID 31535366)
- Melatonin inhibits the reaction [Malathion results in decreased protein localization to lipid droplet], in Oocytes (PMID 31535366)
- Melatonin inhibits the reaction [[Malathion results in decreased protein localization to lipid droplet] which affects the localization of PLIN2 protein], in Oocytes (PMID 31535366)
